L-tryptophan biosynthesis

Organism: Saccharomyces cerevisiae S288C
Source: YeastCyc 27.5

Steps:
1. chorismate + L-glutamine => H+ + anthranilate + L-glutamate + pyruvate (EC 4.1.3.27; ANTHRANSYN-RXN)
   enzyme: anthranilate synthase, encoded by TRP2 (YER090W) + TRP3 (YKL211C)
2. anthranilate + 5-phospho-α-D-ribose 1-diphosphate => N-(5-phosphoribosyl)-anthranilate + diphosphate (EC 2.4.2.18; PRTRANS-RXN)
   enzyme: anthranilate phosphoribosyl transferase, encoded by TRP4 (YDR354W)
3. N-(5-phosphoribosyl)-anthranilate => 1-(o-carboxyphenylamino)-1'-deoxyribulose 5'-phosphate (EC 5.3.1.24; PRAISOM-RXN)
   enzyme: N-(5'-phosphoribosyl)-anthranilate isomerase, encoded by TRP1 (YDR007W)
4. H+ + 1-(o-carboxyphenylamino)-1'-deoxyribulose 5'-phosphate => (1S,2R)-1-C-(indol-3-yl)glycerol 3-phosphate + CO2 + H2O (EC 4.1.1.48; IGPSYN-RXN)
   enzyme: indole-3-glycerol phosphate synthase, encoded by TRP3 (YKL211C)
5. (1S,2R)-1-C-(indol-3-yl)glycerol 3-phosphate => indole + D-glyceraldehyde 3-phosphate (EC 4.1.2.8; RXN0-2381)
   enzyme: tryptophan synthetase, encoded by TRP5 (YGL026C)
6. L-serine + indole => L-tryptophan + H2O (EC 4.2.1.122; RXN0-2382)
   enzyme: tryptophan synthetase, encoded by TRP5 (YGL026C)

Genes (5): TRP2, TRP3, TRP4, TRP1, TRP5

Identifier: TRPSYN-PWY
Pathway class: L-tryptophan Biosynthesis
Part of: superpathway of chorismate metabolism; superpathway of phenylalanine, tyrosine and tryptophan biosynthesis
Linked pathways: chorismate -> chorismate biosynthesis
Evidence: author statement, computational
References: PMID 6323449, 10790693, 1943992

Summary:
Biosynthesis of the aromatic amino acids tryptophan, tyrosine, and phenylalanine proceeds via a common pathway to chorismate, at which point the pathway branches [PMID 1943992]. One branch proceeds to tryptophan, and the other to tyrosine and phenylalanine. The series of reactions to chorismate, called the shikimate pathway, and the series of reactions from chorismate to tryptophan have been found to be common to all eukaryotes and prokaryotes studied thus far (as reported in [PMID 1943992]). In contrast, there appears to be two separate routes from chorismate to tyrosine and phenylalanine, only one of which has been found in S. cerevisiae [PMID 1943992].

Aromatic amino acid biosynthesis in S. cerevisiae is controlled by a combination of feedback inhibition, activation of enzyme activity, and regulation of enzyme synthesis [PMID 1943992]. The first step in the tryptophan branch is feedback inhibited by tryptophan, and the first step in the phenylalanine-tyrosine branch is feedback inhibited by tyrosine and activated by tryptophan [PMID 1943992]. The transcriptional activator GCN4 regulates most of the genes encoding for the aromatic amino acid biosynthetic enzymes; however, no GCN4 regulation was found for TRP1 of the tryptophan branch, TYR1 of the tyrosine branch or ARO7 of the tyrosine and phenylalanine branch [PMID 1943992].
